PIN1P1 (peptidylprolyl cis/trans isomerase, NIMA-interacting 1 pseudogene 1)
Signalling relations curated in SPIKE. Organism: Homo sapiens.

Interacts with: MAPT [PMID 16024016]